Regulator: CDH3 (cadherin 3)
Species: Homo sapiens
Database: CollecTRI2
Regulator class: other regulator or complex
Content: signed links from curated resources and from text mining of abstracts (ExTRI2); counts in brackets are statements of an increase or a decrease

Activated targets (6):
- CTNNB1 (catenin beta 1): GOA; PMID 23334344
- KIT (KIT proto-oncogene, receptor tyrosine kinase): GOA; PMID 23334344
- KITLG (KIT ligand): GOA; PMID 23334344
- MITF (melanocyte inducing transcription factor): GOA; PMID 23334344
- PMEL (premelanosome protein): GOA; PMID 23334344
- TYR (tyrosinase): GOA; PMID 23334344
